L-arginine biosynthesis in Tolumonas auensis (strain DSM 9187 / NBRC 110442 / TA 4)

Class: Amino-acid biosynthesis

Regulator: Arginine repressor, gene argR (Tola_2550), UniProt C4LAG9
  Location: Cytoplasm
  Function: Regulates arginine biosynthesis genes.

Sub-pathway: L-arginine from L-ornithine and carbamoyl phosphate
Step 3 of 3: Argininosuccinate lyase, gene argH (Tola_0097), UniProt C4L7S8, EC 4.3.2.1
  2-(N(omega)-L-arginino)succinate = fumarate + L-arginine [RHEA:24020]
  Location: Cytoplasm
  Evidence for the pathway: by sequence model

Sub-pathway: N(2)-acetyl-L-ornithine from L-glutamate
Step 3 of 4: N-acetyl-gamma-glutamyl-phosphate reductase, gene argC (Tola_0094), UniProt C4L7S5, EC 1.2.1.38
  N-acetyl-L-glutamate 5-semialdehyde + phosphate + NADP(+) = N-acetyl-L-glutamyl 5-phosphate + NADPH + H(+) [RHEA:21588]
  Location: Cytoplasm
  Function: Catalyzes the NADPH-dependent reduction of N-acetyl-5-glutamyl phosphate to yield N-acetyl-L-glutamate 5-semialdehyde.
  Evidence for the pathway: by sequence model
